# multicilin
KEGG ortholog K26119
Symbol: MCIDAS

Diseases
- Primary ciliary dyskinesia (H00564)

Functional classification
- KEGG Orthology (KO) > Brite Hierarchies > Protein families: genetic information processing > DNA replication proteins
- DNA replication proteins > Eukaryotic type > DNA Replication Termination Factors > Prevention of re-replication factors

Genes in model organisms
- Homo sapiens (human): MCIDAS
- Mus musculus (house mouse): Mcidas
- Rattus norvegicus (rat): Mcidas
- Danio rerio (zebrafish): mcidas

References
- Pefani DE et al. Idas, a novel phylogenetically conserved geminin-related protein, binds to geminin and is required for cell cycle progression. J Biol Chem 286:23234-46 (2011) doi:10.1074/jbc.M110.207688
